D-Glycerate 2-phosphate = Phosphoenol-pyruvic acid + H2O ( Citrate cycle )

Organism: Homo sapiens
Source: INOH (Pathway Commons 12) MI0022091

Steps:

Step 1: Lyase process
Equation: Phosphoenol-pyruvic acid + H2O <=> D-Glycerate 2-phosphate
Compartment: cell
Enzyme or catalyst: ENO3 | ENO1 | ENO2
Where:
  D-Glycerate 2-phosphate = 2-phospho-D-glyceric acid
Follows, from another pathway: GTP + Oxaloacetic acid = GDP + Phosphoenol-pyruvic acid + CO2 ( Citrate cycle )

Participating genes (3): ENO1, ENO2, ENO3